ZIP1 (SGD:S000002693)
GO-CAM causal activity model. Organism: Saccharomyces cerevisiae S288C.

Annotated activities:
- ZIP1 has SUMO polymer binding; input SMT3 [PMID 16847351]
- ZIP1 acts in negative regulation of reciprocal meiotic recombination [PMID 26653857]
- ZIP1 acts in protein localization to site of double-strand break (part of double-strand break repair via homologous recombination; input CST9) [PMID 23593021]
- ZIP1 acts in reciprocal meiotic recombination [PMID 15066280]
- ZIP1 acts in positive regulation of protein sumoylation (input ECM11) [PMID 27184389]
- ZIP1 acts in homologous chromosome pairing at meiosis [PMID 15805472]
- ZIP1 acts in positive regulation of protein sumoylation [PMID 23326245]
Other statements:
- ZIP1 (located in chromosome, centromeric region) [PMID 26653857]
- ZIP1 (located in synaptonemal complex) [PMID 24098146]
- ZIP1 (located in transverse filament) [PMID 10662769]